Compound: Thyroglobulin dehydroalanine
KEGG compound C16734
Also called: [Thyroglobulin]-aminoacrylate

[Properties]
* Formula: C4H4N2O2R2

[Reactions]
* [Thyroglobulin]-3,5-diiodo-L-tyrosine + [Thyroglobulin]-3-iodo-L-tyrosine + Hydrogen peroxide <=> Thyroglobulin triiodothyronine + Thyroglobulin dehydroalanine + 2 H2O (R08522, EC 1.11.1.8)
* 2 [Thyroglobulin]-3,5-diiodo-L-tyrosine + Hydrogen peroxide <=> [Thyroglobulin]-L-thyroxine + Thyroglobulin dehydroalanine + 2 H2O (R08523, EC 1.11.1.8)

[Cross-references]
* PubChem: 96023258
